2-(5-benzo(1,3)dioxol-5-yl-2-tert-butyl-3H-imidazol-4-yl)-6-methylpyridine hydrochloride
organism not stated, Comparative Toxicogenomics Database, MeSH C519132

2-(5-benzo(1,3)dioxol-5-yl-2-tert-butyl-3H-imidazol-4-yl)-6-methylpyridine hydrochloride results in decreased activity of protein:
- ACVR1B, ACVR1C, TGFBR1 (PMID 36850003)
